Organism: Vipera renardi
EC: 3.1.1.4
Specific function: Snake venom phospholipase A2 that causes internal bleeding, shows very strong anticoagulant activities and inhibits ADP-induced platelet aggregation (PubMed:21185324). Shows very low cytotoxicity (PubMed:21185324). Is not able (or very weakly) to suppress the acetylcholine (ACh)-evoked current mediated by alpha-7-similar nAChRs in L.stagnalis neurons (IC(50)>30 uM) and to compete with alpha-bungarotoxin for binding to muscle- and alpha-7 neuronal nAChR types, as well as to AChBPs (PubMed:25522251). In inhibition of alpha-bungarotoxin binding, this toxin is similarly active against T.californica nAChR (IC(50)>100 uM), human alpha-7 nAChR (IC(50)=29 uM), and L.stagnalis AChBP (IC(50)>30 uM) (PubMed:25522251).
Domains: Phospholip_A2_1 (PF00068)

Associated metabolites:
alpha-Bungarotoxin

Gene Ontology:
Biological process: phospholipid metabolic process; lipid catabolic process; arachidonic acid secretion
Cellular component: extracellular region
Molecular function: calcium ion binding; phospholipase A2 activity; toxin activity; phospholipase A2 activity (consuming 1,2-dipalmitoylphosphatidylcholine); phospholipase A2 activity consuming 1,2-dioleoylphosphatidylethanolamine)

References:
PMID 21185324, PMID 25522251

Protein: Acidic phospholipase A2 Vur-PL2B (UniProt F8QN53, HMDBP12438); also called Vur-PL2, svPLA2, Phosphatidylcholine 2-acylhydrolase